MNXR101681: Manganese transport in via proton symport

Reaction: PMF [side 1] + Mn(2+) [side 1] = PMF [side 2] + Mn(2+) [side 2]
Mass and charge balanced. Transport between compartments.
EC numbers: 2.A.55.-.-

The same reaction in each source database:
- BiGG MNt2 (Manganese transport in via proton symport): H+ [cytosol] + Manganese [cytosol] = H+ [extracellular] + Manganese [extracellular]
- BiGG MNt2pp (Manganese (Mn+2) transport in via proton symport (periplasm)): H+ [cytosol] + Manganese [cytosol] = H+ [periplasm] + Manganese [periplasm]
- MetaCyc TRANS-RXN-241 (Mn2+:proton symport): Mn2+ [outside] + H+ [outside] <=> Mn2+ [inside] + H+ [inside]
- Rhea 29007: Mn(2+)(in) + H(+)(in) = Mn(2+)(out) + H(+)(out)
- ModelSEED rxn05618 (manganese transport in via proton symport; MNt2; Mn2+:proton symport; Transport of a manganese ion; manganese (Mn+2) transport in via proton symport): Mn2+ [outside] + H+ [outside] = Mn2+ [inside] + H+ [inside]
- ModelSEED rxn08951 (Transport of a manganese ion; Mn2+:proton symport; TRANS-RXN-241.cp; manganese (Mn+2) transport in via proton symport; manganese transport in via proton symport): Mn2+ [outside] + H+ [outside] = Mn2+ [inside] + H+ [inside]
- VMH MNt2: h [extracellular] + Mn2+ [extracellular] => h [cytosol] + Mn2+ [cytosol]
- VMH MNt2pp: h [periplasm] + Mn2+ [periplasm] => h [cytosol] + Mn2+ [cytosol]
